Hydrogen Peroxide (part 9 of 23)
Homo sapiens, Comparative Toxicogenomics Database, MeSH D006861

- swietenine promotes the reaction [Hydrogen Peroxide results in increased expression of NFE2L2 mRNA] (PMID 36880193)
- swietenine promotes the reaction [Hydrogen Peroxide results in increased expression of NFE2L2 protein] (PMID 36880193)
- Thioctic Acid promotes the reaction [Hydrogen Peroxide results in increased expression of NFE2L2 protein] (PMID 36880193)
- withanone inhibits the reaction [Hydrogen Peroxide results in decreased expression of NFE2L2 protein] (PMID 21573189)
- Wortmannin inhibits the reaction [formononetin promotes the reaction [Hydrogen Peroxide affects the localization of NFE2L2 protein]] (PMID 34077701)
- 1,3-dimethylthiourea inhibits the reaction [Hydrogen Peroxide results in increased activity of [RELA protein binds to NFKB1 protein]] (PMID 11961005)
- 1'-acetoxychavicol acetate inhibits the reaction [Hydrogen Peroxide results in increased activity of NFKB1 protein] (PMID 15905586)
- anethole inhibits the reaction [Hydrogen Peroxide results in increased activity of [NFKB1 protein binds to RELA protein]] (PMID 10871845)
- bisindolylmaleimide I inhibits the reaction [Hydrogen Peroxide results in increased activity of [RELA protein binds to NFKB1 protein]] (PMID 11961005)
- calphostin C inhibits the reaction [Hydrogen Peroxide results in increased activity of [RELA protein binds to NFKB1 protein]] (PMID 11961005)
- evodiamine inhibits the reaction [Hydrogen Peroxide results in increased activity of NFKB1 protein] (PMID 15710601)
- Fenretinide inhibits the reaction [Hydrogen Peroxide results in increased activity of NFKB1 protein] (PMID 16230421)
- Glucosamine inhibits the reaction [Hydrogen Peroxide results in increased expression of and results in increased localization of NFKB1 protein] (PMID 18036590)
- Hydrogen Peroxide inhibits the reaction [teriflunomide results in increased activity of [NFKB1 protein binds to RELA protein]] (PMID 9973483)
- Hydrogen Peroxide results in increased activity of [RELA protein binds to NFKB1 protein] (PMID 11961005)
- Hydrogen Peroxide results in increased expression of and results in increased localization of NFKB1 protein (PMID 18036590)
- lonafarnib inhibits the reaction [Hydrogen Peroxide results in increased activity of NFKB1 protein] (PMID 15090542)
- Pergolide inhibits the reaction [Hydrogen Peroxide affects the localization of NFKB1 protein] (PMID 15081873)
- Pergolide inhibits the reaction [Hydrogen Peroxide results in increased expression of NFKB1 protein] (PMID 15081873)
- pregna-4,17-diene-3,16-dione inhibits the reaction [Hydrogen Peroxide results in increased activity of NFKB1 protein] (PMID 15322087)
- pyrrolidine dithiocarbamic acid inhibits the reaction [Hydrogen Peroxide results in increased activity of [RELA protein binds to NFKB1 protein]] (PMID 11961005)
- Rutin inhibits the reaction [Hydrogen Peroxide results in increased expression of NFKB1 protein] (PMID 38555047)
- SN50 peptide inhibits the reaction [Hydrogen Peroxide affects the localization of NFKB1 protein] (PMID 15081873)
- SN50 peptide inhibits the reaction [Hydrogen Peroxide results in increased expression of NFKB1 protein] (PMID 15081873)
- zerumbone inhibits the reaction [Hydrogen Peroxide results in increased activity of [NFKB1 protein binds to RELA protein]] (PMID 16007145)
- 4-((alpha-L-rhamnosyloxy)benzyl)isothiocyanate inhibits the reaction [Hydrogen Peroxide results in decreased expression of NFKBIA mRNA] (PMID 31521693)
- Ascorbic Acid inhibits the reaction [Hydrogen Peroxide results in increased degradation of NFKBIA protein] (PMID 25305479)
- Aspirin inhibits the reaction [Hydrogen Peroxide results in increased phosphorylation of and results in increased degradation of NFKBIA protein] (PMID 14753751)
- bergenin inhibits the reaction [Hydrogen Peroxide results in increased phosphorylation of NFKBIA protein] (PMID 34499403)
- Curcumin inhibits the reaction [Hydrogen Peroxide results in decreased expression of NFKBIA mRNA] (PMID 31521693)
- Equol inhibits the reaction [Hydrogen Peroxide results in increased phosphorylation of NFKBIA protein] (PMID 39743035)
- [Hydrogen Peroxide results in increased cleavage of NFKBIA protein] which results in increased activity of RELA protein (PMID 21347231)
- Hydrogen Peroxide results in increased phosphorylation of and results in increased degradation of NFKBIA protein (PMID 14753751)
- NFKBIA protein results in decreased susceptibility to Hydrogen Peroxide (PMID 9989825)
- Plant Extracts inhibits the reaction [Hydrogen Peroxide results in increased degradation of NFKBIA protein] (PMID 25305479)
- Polysaccharides inhibits the reaction [Hydrogen Peroxide results in increased degradation of NFKBIA protein] (PMID 25305479)
- Vitamin E inhibits the reaction [Hydrogen Peroxide results in decreased expression of NFKBIA protein] (PMID 15081873)
- Vitamin E inhibits the reaction [Hydrogen Peroxide results in increased degradation of NFKBIA protein] (PMID 15081873)
- Wortmannin inhibits the reaction [Hydrogen Peroxide results in increased phosphorylation of NFKBIA protein] (PMID 15142122)
- Aspirin inhibits the reaction [Hydrogen Peroxide results in increased phosphorylation of and results in increased degradation of NFKBIB protein] (PMID 14753751)
- Hydrogen Peroxide results in increased phosphorylation of and results in increased degradation of NFKBIB protein (PMID 14753751)
- Acetylcysteine inhibits the reaction [Hydrogen Peroxide results in decreased expression of NLGN3 mRNA] (PMID 27624276)
- Acetylcysteine inhibits the reaction [Hydrogen Peroxide results in increased methylation of NLGN3 promoter] (PMID 27624276)
- Glutathione inhibits the reaction [Hydrogen Peroxide results in decreased expression of NLGN3 mRNA] (PMID 27624276)
- Glutathione inhibits the reaction [Hydrogen Peroxide results in increased methylation of NLGN3 promoter] (PMID 27624276)
- S-Adenosylmethionine inhibits the reaction [Hydrogen Peroxide results in decreased expression of NLGN3 mRNA] (PMID 27624276)
- S-Adenosylmethionine inhibits the reaction [Hydrogen Peroxide results in increased methylation of NLGN3 promoter] (PMID 27624276)
- [Hydrogen Peroxide co-treated with Theophylline] results in increased expression of NLK protein (PMID 18951874)
- [Hydrogen Peroxide co-treated with Theophylline] results in increased expression of NNT protein (PMID 18951874)
- [Hydrogen Peroxide co-treated with Theophylline] results in decreased expression of NOLA3 protein (PMID 18951874)
- Quercetin inhibits the reaction [Hydrogen Peroxide results in increased expression of NOS2 mRNA] (PMID 20361964)
- 2-(4-morpholinyl)-8-phenyl-4H-1-benzopyran-4-one inhibits the reaction [anagliptin inhibits the reaction [Hydrogen Peroxide results in decreased expression of NOS3 protein]] (PMID 31586451)
- 2-(4-morpholinyl)-8-phenyl-4H-1-benzopyran-4-one inhibits the reaction [Nifedipine promotes the reaction [[Hydrogen Peroxide co-treated with Simvastatin] results in increased phosphorylation of and results in increased expression of NOS3 protein]] (PMID 20562903)
- 2-(4-morpholinyl)-8-phenyl-4H-1-benzopyran-4-one inhibits the reaction [Simvastatin promotes the reaction [[Hydrogen Peroxide co-treated with Nifedipine] results in increased phosphorylation of and results in increased expression of NOS3 protein]] (PMID 20562903)
- anagliptin inhibits the reaction [Hydrogen Peroxide results in decreased expression of NOS3 mRNA] (PMID 31586451)
- anagliptin inhibits the reaction [Hydrogen Peroxide results in decreased expression of NOS3 protein] (PMID 31586451)
- catalase-polyethylene glycol inhibits the reaction [Hydrogen Peroxide results in decreased expression of NOS3 mRNA] (PMID 19105596)
- epigallocatechin gallate promotes the reaction [Hydrogen Peroxide results in increased expression of NOS3 mRNA] (PMID 20021702)
- Genistein inhibits the reaction [Hydrogen Peroxide results in increased expression of NOS3 mRNA] (PMID 20021702)
- [Hydrogen Peroxide co-treated with Nifedipine] results in increased phosphorylation of and results in increased expression of NOS3 protein (PMID 20562903)
- [Hydrogen Peroxide co-treated with Simvastatin] results in increased phosphorylation of and results in increased expression of NOS3 protein (PMID 20562903)
- Hydrogen Peroxide inhibits the reaction [SP1 protein binds to NOS3 promoter] (PMID 19105596)
- [Hydrogen Peroxide results in decreased activity of NOS3 protein] which results in decreased chemical synthesis of Nitric Oxide (PMID 22358095)
- [Hydrogen Peroxide results in decreased expression of NOS3 protein] which results in decreased secretion of Nitric Oxide (PMID 20562903)
- myricitrin inhibits the reaction [Hydrogen Peroxide results in decreased activity of NOS3 protein] (PMID 23639522)
- Nifedipine inhibits the reaction [Hydrogen Peroxide results in decreased expression of NOS3 mRNA] (PMID 20562903)
- Nifedipine inhibits the reaction [Hydrogen Peroxide results in decreased expression of NOS3 protein] (PMID 20562903)
- Nifedipine inhibits the reaction [[Hydrogen Peroxide results in decreased expression of NOS3 protein] which results in decreased secretion of Nitric Oxide] (PMID 20562903)
- Nifedipine promotes the reaction [[Hydrogen Peroxide co-treated with Simvastatin] results in increased phosphorylation of and results in increased expression of NOS3 protein] (PMID 20562903)
- Nifedipine promotes the reaction [Simvastatin inhibits the reaction [[Hydrogen Peroxide results in decreased expression of NOS3 protein] which results in decreased secretion of Nitric Oxide]] (PMID 20562903)
- Phloretin inhibits the reaction [Hydrogen Peroxide results in increased expression of NOS3 mRNA] (PMID 20021702)
- Phlorhizin inhibits the reaction [Hydrogen Peroxide results in increased expression of NOS3 mRNA] (PMID 20021702)
- Plant Extracts inhibits the reaction [Hydrogen Peroxide results in decreased expression of NOS3 protein] (PMID 22902249)
- Quercetin inhibits the reaction [Hydrogen Peroxide results in decreased expression of NOS3 protein] (PMID 22902249)
- Resveratrol inhibits the reaction [[Hydrogen Peroxide results in decreased activity of NOS3 protein] which results in decreased chemical synthesis of Nitric Oxide] (PMID 22358095)
- Resveratrol inhibits the reaction [Hydrogen Peroxide results in decreased expression of NOS3 protein] (PMID 22902249, 23859249)
- Resveratrol promotes the reaction [Hydrogen Peroxide results in increased expression of NOS3 mRNA] (PMID 18234130)
- Simvastatin inhibits the reaction [Hydrogen Peroxide results in decreased expression of NOS3 mRNA] (PMID 20562903)
- Simvastatin inhibits the reaction [Hydrogen Peroxide results in decreased expression of NOS3 protein] (PMID 20562903)
- Simvastatin inhibits the reaction [[Hydrogen Peroxide results in decreased expression of NOS3 protein] which results in decreased secretion of Nitric Oxide] (PMID 20562903)
- Simvastatin promotes the reaction [[Hydrogen Peroxide co-treated with Nifedipine] results in increased phosphorylation of and results in increased expression of NOS3 protein] (PMID 20562903)
- Simvastatin promotes the reaction [Nifedipine inhibits the reaction [Hydrogen Peroxide results in decreased expression of NOS3 mRNA]] (PMID 20562903)
- Simvastatin promotes the reaction [Nifedipine inhibits the reaction [Hydrogen Peroxide results in decreased expression of NOS3 protein]] (PMID 20562903)
- Simvastatin promotes the reaction [Nifedipine inhibits the reaction [[Hydrogen Peroxide results in decreased expression of NOS3 protein] which results in decreased secretion of Nitric Oxide]] (PMID 20562903)
- Stilbenes inhibits the reaction [[Hydrogen Peroxide results in decreased activity of NOS3 protein] which results in decreased chemical synthesis of Nitric Oxide] (PMID 22358095)
- Wortmannin inhibits the reaction [Nifedipine promotes the reaction [[Hydrogen Peroxide co-treated with Simvastatin] results in increased phosphorylation of and results in increased expression of NOS3 protein]] (PMID 20562903)
- Wortmannin inhibits the reaction [Simvastatin promotes the reaction [[Hydrogen Peroxide co-treated with Nifedipine] results in increased phosphorylation of and results in increased expression of NOS3 protein]] (PMID 20562903)
- N-(N-(3,5-difluorophenacetyl)alanyl)phenylglycine tert-butyl ester inhibits the reaction [Hydrogen Peroxide results in increased cleavage of NOTCH1 protein] (PMID 25108166)
- Quercetin inhibits the reaction [Hydrogen Peroxide results in increased cleavage of NOTCH1 protein] (PMID 25108166)
- Ascorbic Acid inhibits the reaction [Hydrogen Peroxide results in increased expression of NOX4 mRNA] (PMID 25305479)
- Ascorbic Acid inhibits the reaction [Hydrogen Peroxide results in increased expression of NOX4 protein] (PMID 25305479)
- Plant Extracts inhibits the reaction [Hydrogen Peroxide results in increased expression of NOX4 mRNA] (PMID 25305479)
- Plant Extracts inhibits the reaction [Hydrogen Peroxide results in increased expression of NOX4 protein] (PMID 25305479)
- Polysaccharides inhibits the reaction [Hydrogen Peroxide results in increased expression of NOX4 mRNA] (PMID 25305479)
- Polysaccharides inhibits the reaction [Hydrogen Peroxide results in increased expression of NOX4 protein] (PMID 25305479)
- inotodiol inhibits the reaction [Hydrogen Peroxide results in increased expression of NOX5 protein] (PMID 35759867)
- 4-((alpha-L-rhamnosyloxy)benzyl)isothiocyanate inhibits the reaction [Hydrogen Peroxide results in decreased expression of NQO1 mRNA] (PMID 31521693)
- 4-((alpha-L-rhamnosyloxy)benzyl)isothiocyanate promotes the reaction [Hydrogen Peroxide results in increased expression of NQO1 protein] (PMID 31521693)
- alpha-Tocopherol inhibits the reaction [Hydrogen Peroxide results in decreased expression of NQO1 mRNA] (PMID 36058301)
- alpha-Tocopherol inhibits the reaction [Hydrogen Peroxide results in decreased expression of NQO1 protein] (PMID 36058301)
- astaxanthine inhibits the reaction [Hydrogen Peroxide results in increased expression of NQO1 mRNA] (PMID 33212048)
- Curcumin inhibits the reaction [Hydrogen Peroxide results in decreased expression of NQO1 mRNA] (PMID 31521693)
- dendrobine inhibits the reaction [Hydrogen Peroxide results in decreased expression of NQO1 mRNA] (PMID 36058301)
- dendrobine inhibits the reaction [Hydrogen Peroxide results in decreased expression of NQO1 protein] (PMID 36058301)
- [formononetin co-treated with Hydrogen Peroxide] results in increased expression of NQO1 mRNA (PMID 34077701)
- [formononetin co-treated with Hydrogen Peroxide] results in increased expression of NQO1 protein (PMID 34077701)
- [Hydrogen Peroxide co-treated with (N-propargyl-(3R) aminoindan-5-yl)-ethyl methyl carbamate] results in increased expression of NQO1 mRNA (PMID 18598687)
- kurarinone inhibits the reaction [Hydrogen Peroxide results in decreased expression of NQO1 mRNA] (PMID 36114797)
- [NQO1 protein results in increased metabolism of diaziquone] which results in increased abundance of Hydrogen Peroxide (PMID 9343371)
- polydatin inhibits the reaction [Hydrogen Peroxide results in decreased expression of NQO1 protein] (PMID 31705858)
- Saponins inhibits the reaction [Hydrogen Peroxide results in decreased expression of NQO1 mRNA] (PMID 29274434)
- Wortmannin inhibits the reaction [[formononetin co-treated with Hydrogen Peroxide] results in increased expression of NQO1 mRNA] (PMID 34077701)
- [Hydrogen Peroxide co-treated with Theophylline] results in decreased expression of NQO2 protein (PMID 18951874)
- NRF1 protein affects the susceptibility to Hydrogen Peroxide (PMID 21051700)
- Resveratrol inhibits the reaction [Hydrogen Peroxide results in decreased expression of NRF1 mRNA] (PMID 23859249)
- Acetylcysteine inhibits the reaction [Hydrogen Peroxide results in decreased expression of NRXN1 mRNA] (PMID 27624276)
- Acetylcysteine inhibits the reaction [Hydrogen Peroxide results in increased methylation of NRXN1 promoter] (PMID 27624276)
- Glutathione inhibits the reaction [Hydrogen Peroxide results in decreased expression of NRXN1 mRNA] (PMID 27624276)
- Glutathione inhibits the reaction [Hydrogen Peroxide results in increased methylation of NRXN1 promoter] (PMID 27624276)
- S-Adenosylmethionine inhibits the reaction [Hydrogen Peroxide results in decreased expression of NRXN1 mRNA] (PMID 27624276)
- S-Adenosylmethionine inhibits the reaction [Hydrogen Peroxide results in increased methylation of NRXN1 promoter] (PMID 27624276)
- [Hydrogen Peroxide co-treated with Theophylline] results in increased expression of NSD3 protein (PMID 18951874)
- [Hydrogen Peroxide co-treated with Theophylline] results in decreased expression of NTAQ1 protein (PMID 18951874)
- NUDT1 mutant form results in increased susceptibility to Hydrogen Peroxide (PMID 25127756)
- [NUDT1 mutant form results in increased susceptibility to Hydrogen Peroxide] which results in increased expression of OGG1 mRNA (PMID 25127756)
- [OGG1 mutant form results in increased susceptibility to Hydrogen Peroxide] which results in increased expression of NUDT1 mRNA (PMID 25127756)
- Dithiothreitol inhibits the reaction [Hydrogen Peroxide inhibits the reaction [Magnesium Chloride results in increased activity of NUDT9 protein]] (PMID 16860484)
- Dithiothreitol inhibits the reaction [Hydrogen Peroxide inhibits the reaction [Magnesium results in increased activity of NUDT9 protein]] (PMID 16860484)
- Dithiothreitol inhibits the reaction [Hydrogen Peroxide promotes the reaction [manganese chloride results in increased activity of NUDT9 protein]] (PMID 16860484)
- Dithiothreitol inhibits the reaction [Hydrogen Peroxide promotes the reaction [Manganese results in increased activity of NUDT9 protein]] (PMID 16860484)
- Hydrogen Peroxide inhibits the reaction [Magnesium Chloride results in increased activity of NUDT9 protein] (PMID 16860484)
- Hydrogen Peroxide inhibits the reaction [Magnesium results in increased activity of NUDT9 protein] (PMID 16860484)
- Hydrogen Peroxide promotes the reaction [manganese chloride results in increased activity of NUDT9 protein] (PMID 16860484)
- Hydrogen Peroxide promotes the reaction [Manganese results in increased activity of NUDT9 protein] (PMID 16860484)
- [Hydrogen Peroxide co-treated with Theophylline] results in increased expression of NUP50 protein (PMID 18951874)
- [Hydrogen Peroxide co-treated with Theophylline] results in increased expression of OCIAD1 protein (PMID 18951874)
- Quercetin inhibits the reaction [Hydrogen Peroxide results in decreased expression of OCLN protein] (PMID 20445016)
- kahweol inhibits the reaction [Hydrogen Peroxide results in decreased activity of OGDH protein] (PMID 31306736)
- OGG1 mutant form results in increased susceptibility to Hydrogen Peroxide (PMID 25127756)
- OGG1 protein results in increased susceptibility to Hydrogen Peroxide (PMID 34196753)
- Quercetin promotes the reaction [Hydrogen Peroxide results in increased expression of OGG1 mRNA] (PMID 19651184)
- Polyphenols inhibits the reaction [Hydrogen Peroxide results in decreased expression of OPA1 mRNA] (PMID 30316844)
- [Hydrogen Peroxide co-treated with Theophylline] results in decreased expression of OTP protein (PMID 18951874)
- [Hydrogen Peroxide co-treated with Theophylline] results in increased expression of OTP protein (PMID 18951874)
- N(6)-methyl-2'-deoxyadenosine 3',5'-diphosphate inhibits the reaction [P2RY1 protein promotes the reaction [Adenosine Triphosphate results in decreased susceptibility to Hydrogen Peroxide]] (PMID 22129738)
- P2RY1 protein promotes the reaction [Adenosine Triphosphate results in decreased susceptibility to Hydrogen Peroxide] (PMID 22129738)
- MRS 2211 inhibits the reaction [P2RY13 protein promotes the reaction [Adenosine Triphosphate results in decreased susceptibility to Hydrogen Peroxide]] (PMID 22129738)
- P2RY13 protein promotes the reaction [Adenosine Triphosphate results in decreased susceptibility to Hydrogen Peroxide] (PMID 22129738)
- N,N''-1,4-butanediylbis(N'-(3-isothiocyanatophenyl))thiourea inhibits the reaction [P2RY6 protein promotes the reaction [Adenosine Triphosphate results in decreased susceptibility to Hydrogen Peroxide]] (PMID 22129738)
- P2RY6 protein promotes the reaction [Adenosine Triphosphate results in decreased susceptibility to Hydrogen Peroxide] (PMID 22129738)
- [Hydrogen Peroxide co-treated with Theophylline] results in increased expression of PAN3 protein (PMID 18951874)
- PARK7 protein results in decreased susceptibility to Hydrogen Peroxide (PMID 18377993)
- 3-aminobenzamide inhibits the reaction [Hydrogen Peroxide results in increased activity of PARP1 protein] (PMID 11217149)
- Acetylcysteine inhibits the reaction [Hydrogen Peroxide results in increased cleavage of PARP1 protein] (PMID 31313457)
- benzyloxycarbonylvalyl-alanyl-aspartyl fluoromethyl ketone inhibits the reaction [Hydrogen Peroxide results in increased cleavage of PARP1 protein] (PMID 38104653)
- cordycepin inhibits the reaction [Hydrogen Peroxide results in increased activity of PARP1 protein] (PMID 21607289)
- dimethylarsinous acid inhibits the reaction [Hydrogen Peroxide results in increased activity of PARP1 protein] (PMID 17011244)
- homoeriodictyol inhibits the reaction [Hydrogen Peroxide results in increased cleavage of PARP1 protein] (PMID 29902531)
- Hydrogen Peroxide affects the reaction [PARP1 protein mutant form affects the abundance of NAD] (PMID 27694308)
- Hydrogen Peroxide promotes the reaction [Niclosamide results in increased cleavage of PARP1 protein] (PMID 24750999)
- Hydrogen Peroxide results in decreased expression of and results in increased cleavage of PARP1 protein (PMID 31313457)
- [Hydrogen Peroxide results in increased activity of PARP1 protein] which results in decreased activity of SP1 protein (PMID 17961220)
- kahweol inhibits the reaction [Hydrogen Peroxide results in increased cleavage of PARP1 protein] (PMID 31306736)
- monomethylarsonous acid inhibits the reaction [Hydrogen Peroxide results in increased activity of PARP1 protein] (PMID 17011244)
- N,N,N',N'-tetrakis(2-pyridylmethyl)ethylenediamine inhibits the reaction [Hydrogen Peroxide results in increased activity of PARP1 protein] (PMID 33645215)
- N-(oxo-5,6-dihydrophenanthridin-2-yl)-N,N-dimethylacetamide hydrochloride inhibits the reaction [Hydrogen Peroxide results in increased activity of PARP1 protein] (PMID 18239155)
- PARP1 protein affects the reaction [Hydrogen Peroxide results in decreased abundance of NAD] (PMID 35778544)
- PARP1 protein affects the susceptibility to Hydrogen Peroxide (PMID 19111594, 27694308)
- PARP1 protein mutant form promotes the reaction [Hydrogen Peroxide results in increased abundance of Poly Adenosine Diphosphate Ribose] (PMID 27694308)
- PARP1 protein promotes the reaction [Hydrogen Peroxide results in decreased abundance of NAD] (PMID 27694308)
- PARP1 protein promotes the reaction [Hydrogen Peroxide results in increased abundance of Poly Adenosine Diphosphate Ribose] (PMID 27694308)
- [sodium arsenite co-treated with Hydrogen Peroxide] results in increased cleavage of PARP1 protein (PMID 18977016)
- TH protein inhibits the reaction [Hydrogen Peroxide results in increased cleavage of PARP1 protein] (PMID 19815691)
- veliparib inhibits the reaction [Hydrogen Peroxide affects the reaction [PARP1 protein mutant form affects the abundance of NAD]] (PMID 27694308)
- XRCC1 protein affects the reaction [PARP1 protein affects the reaction [Hydrogen Peroxide results in decreased abundance of NAD]] (PMID 35778544)
- zinc chloride promotes the reaction [Hydrogen Peroxide results in increased activity of PARP1 protein] (PMID 33645215)
- [Hydrogen Peroxide co-treated with Theophylline] results in increased expression of PB1 protein (PMID 18951874)
- [Hydrogen Peroxide co-treated with Quinic Acid analog] results in increased expression of PCNA mRNA (PMID 21751221)
- [Hydrogen Peroxide co-treated with Theophylline] results in increased expression of PCP4L1 protein (PMID 18951874)
- [Hydrogen Peroxide co-treated with Theophylline] results in increased expression of PDSS2 protein (PMID 18951874)
- [Gallic Acid co-treated with gallocatechol co-treated with epigallocatechin gallate co-treated with epicatechin gallate] affects the reaction [Hydrogen Peroxide affects the expression of PER1 mRNA] (PMID 29061316)
- Polyphenols affects the reaction [Hydrogen Peroxide affects the expression of PER1 mRNA] (PMID 30316844)
- [Gallic Acid co-treated with gallocatechol co-treated with epigallocatechin gallate co-treated with epicatechin gallate] affects the reaction [Hydrogen Peroxide affects the expression of PER2 mRNA] (PMID 29061316)
- Polyphenols affects the reaction [Hydrogen Peroxide affects the expression of PER2 mRNA] (PMID 30316844)
- [Hydrogen Peroxide co-treated with Theophylline] results in decreased expression of PEX7 protein (PMID 18951874)
- 6-hydroxy-2,5,7,8-tetramethylchroman-2-carboxylic acid inhibits the reaction [Hydrogen Peroxide results in increased expression of PGK1 protein] (PMID 18603805)
- alpha-Tocopherol inhibits the reaction [Hydrogen Peroxide results in increased expression of PGK1 protein] (PMID 18603805)
- Butylated Hydroxytoluene inhibits the reaction [Hydrogen Peroxide results in increased expression of PGK1 protein] (PMID 18603805)
- delphinidin inhibits the reaction [Hydrogen Peroxide results in increased expression of PGK1 protein] (PMID 18603805)
- [Hydrogen Peroxide co-treated with Theophylline] results in increased expression of PIAS1 protein (PMID 18951874)
- [Hydrogen Peroxide co-treated with Theophylline] results in increased expression of PIAS2 protein (PMID 18951874)
- [Hydrogen Peroxide co-treated with Theophylline] results in increased expression of PICALM protein (PMID 18951874)
- [Hydrogen Peroxide co-treated with Theophylline] results in increased expression of PIGC protein (PMID 18951874)
- [3-methyladenine results in decreased activity of PIK3C3 protein] which results in decreased susceptibility to Hydrogen Peroxide (PMID 21742779)
- 3-methyladenine inhibits the reaction [Hydrogen Peroxide results in decreased phosphorylation of PIK3R1 protein] (PMID 32043704)
- kurarinone inhibits the reaction [Hydrogen Peroxide results in decreased phosphorylation of PIK3R1 protein] (PMID 36114797)
- 2-(4-morpholinyl)-8-phenyl-4H-1-benzopyran-4-one inhibits the reaction [Resveratrol inhibits the reaction [Hydrogen Peroxide results in decreased expression of PIM1 mRNA]] (PMID 27049278)
- 2-(4-morpholinyl)-8-phenyl-4H-1-benzopyran-4-one inhibits the reaction [Resveratrol inhibits the reaction [Hydrogen Peroxide results in decreased expression of PIM1 protein]] (PMID 27049278)
- Resveratrol inhibits the reaction [Hydrogen Peroxide results in decreased expression of PIM1 mRNA] (PMID 27049278)
- Resveratrol inhibits the reaction [Hydrogen Peroxide results in decreased expression of PIM1 protein] (PMID 27049278)
- PINK1 protein affects the reaction [Hydrogen Peroxide results in increased expression of TRAP1 protein] (PMID 21366594)
- PINK1 protein affects the susceptibility to Hydrogen Peroxide (PMID 21366594)
- Polyphenols inhibits the reaction [Hydrogen Peroxide results in decreased expression of PINK1 mRNA] (PMID 30316844)
- [Hydrogen Peroxide co-treated with Theophylline] results in increased expression of PITPNB protein (PMID 18951874)
- [Hydrogen Peroxide co-treated with Theophylline] results in decreased expression of PLEKHA1 protein (PMID 18951874)
- chromium histidinate inhibits the reaction [Hydrogen Peroxide results in increased expression of POLD2 mRNA] (PMID 19902159)
- [Hydrogen Peroxide co-treated with Quinic Acid analog] results in increased expression of POLD2 mRNA (PMID 21751221)
- [Hydrogen Peroxide co-treated with Theophylline] results in increased expression of POLR1B protein (PMID 18951874)
- [Hydrogen Peroxide co-treated with Theophylline] results in decreased expression of POLR2F protein (PMID 18951874)
- [Hydrogen Peroxide co-treated with Theophylline] results in decreased expression of POLR3H protein (PMID 18951874)
- [Hydrogen Peroxide co-treated with Theophylline] results in decreased expression of POLR3K protein (PMID 18951874)
- Hydrogen Peroxide inhibits the reaction [PON1 protein results in increased hydrolysis of Paraoxon] (PMID 15375178)
- Hydrogen Peroxide inhibits the reaction [PON1 protein results in increased hydrolysis of phenylacetic acid] (PMID 15375178)
- Oleic Acid inhibits the reaction [Hydrogen Peroxide results in decreased activity of PON1 protein] (PMID 12871208)
- PON2 protein results in decreased susceptibility to Hydrogen Peroxide (PMID 11579088)
- diphenyleneiodonium inhibits the reaction [[POR protein results in increased metabolism of Diquat] which results in increased abundance of Hydrogen Peroxide] (PMID 21215309)
- diphenyleneiodonium inhibits the reaction [[POR protein results in increased metabolism of Paraquat] which results in increased abundance of Hydrogen Peroxide] (PMID 21215309)
